RHEA:35707: (2S)-versicolorone + NADPH + O2 + H(+) = (3S)-versiconol acetate + NADP(+) + H2O

Left side:
- (2S)-versicolorone [(2S)-versicolorone(1−)]: CHEBI:73281; formula C20H17O8, charge -1; SMILES CC(=O)CC[C@H](CO)c1c([O-])cc2c(c1O)C(=O)c1c(O)cc(O)cc1C2=O
- NADPH [NADPH(4−)]: CHEBI:57783; formula C21H26N7O17P3, charge -4; SMILES NC(=O)C1=CN([C@@H]2O[C@H](COP(=O)([O-])OP(=O)([O-])OC[C@H]3O[C@@H](n4cnc5c(N)ncnc54)[C@H](OP(=O)([O-])[O-])[C@@H]3O)[C@@H](O)[C@H]2O)C=CC1
- O2 [dioxygen]: CHEBI:15379; formula O2, charge 0; SMILES O=O
- H(+) [hydron]: CHEBI:15378; formula H, charge 1; SMILES [H+]
Right side:
- (3S)-versiconol acetate [(3S)-versiconol acetate(1−)]: CHEBI:72673; formula C20H17O9, charge -1; SMILES CC(=O)OCC[C@H](CO)c1c([O-])cc2c(c1O)C(=O)c1c(O)cc(O)cc1C2=O
- NADP(+) [NADP(3−)]: CHEBI:58349; formula C21H25N7O17P3, charge -3; SMILES NC(=O)c1ccc[n+]([C@@H]2O[C@H](COP(=O)([O-])OP(=O)([O-])OC[C@H]3O[C@@H](n4cnc5c(N)ncnc54)[C@H](OP(=O)([O-])[O-])[C@@H]3O)[C@@H](O)[C@H]2O)c1
- H2O [water]: CHEBI:15377; formula H2O, charge 0; SMILES O
Reaction SMILES (left to right): CC(=O)CC[C@H](CO)C1=C(O)C2=C(C=C1[O-])C(=O)C1=C(C2=O)C(O)=CC(O)=C1.NC(=O)C1=CN([C@@H]2O[C@H](COP(=O)([O-])OP(=O)([O-])OC[C@H]3O[C@@H](N4C=NC5=C4N=CN=C5N)[C@H](OP(=O)([O-])[O-])[C@@H]3O)[C@@H](O)[C@H]2O)C=CC1.O=O.[H+]>>CC(=O)OCC[C@H](CO)C1=C([O-])C=C2C(=O)C3=C(C(=O)C2=C1O)C(O)=CC(O)=C3.NC(=O)C1=CC=C[N+]([C@@H]2O[C@H](COP(=O)([O-])OP(=O)([O-])OC[C@H]3O[C@@H](N4C=NC5=C4N=CN=C5N)[C@H](OP(=O)([O-])[O-])[C@@H]3O)[C@@H](O)[C@H]2O)=C1.[H]O[H]
Status: approved, chemically balanced.
Cross-references: MetaCyc RXN-9492

Literature: PMID:15933021
